Organism: Escherichia coli O6:K15:H31 (strain 536 / UPEC)

Sub-pathway: XMP from xanthine
Step 1 of 1: Xanthine-guanine phosphoribosyltransferase, gene gpt (ECP_0267), UniProt Q0TL78, EC 2.4.2.-, 2.4.2.22
  guanine + 5-phospho-alpha-D-ribose 1-diphosphate => GMP + diphosphate [RHEA:25424]
  xanthine + 5-phospho-alpha-D-ribose 1-diphosphate => XMP + diphosphate [RHEA:10800]
  hypoxanthine + 5-phospho-alpha-D-ribose 1-diphosphate => IMP + diphosphate [RHEA:17973]
  Cofactors: Mg(2+)
  Location: Cell inner membrane; Peripheral membrane protein
  Function: Purine salvage pathway enzyme that catalyzes the transfer of the ribosyl-5-phosphate group from 5-phospho-alpha-D-ribose 1-diphosphate (PRPP) to the N9 position of the 6-oxopurines guanine and xanthine to form the corresponding ribonucleotides GMP (guanosine 5'-monophosphate) and XMP (xanthosine 5'-monophosphate), with the release of PPi. To a lesser extent, also acts on hypoxanthine.
  Evidence for the pathway: by sequence model

Pathway: XMP biosynthesis via salvage pathway (purine metabolism) in Escherichia coli O6:K15:H31 (strain 536 / UPEC).
